# (+)-Valencene
KEGG compound C17277

Properties
* Formula: C15H24
* Exact mass: 204.1878
* Mol weight: 204.3511

Reactions
* trans,trans-Farnesyl diphosphate <=> (+)-Valencene + Diphosphate (R08691, EC 4.2.3.73)

Pathways
* Sesquiterpenoid and triterpenoid biosynthesis (map00909)

Classification
* Phytochemical compounds > Terpenoids > Sesquiterpenoids (C15) > Bisabolanes

Cross-references
* CAS: 4630-07-3
* PubChem: 96023682
* ChEBI: 61700
* KNApSAcK: C00034741
* NIKKAJI: J12.786H
